A drug

[Properties]
Formula: C9H17NO2
Exact mass: 171.1259
Mol weight: 171.24

[Efficacy]
Anticonvulsant, Antiepileptic

[Diseases]
Postherpetic neuralgia

[Targets]
CACNA2D
SLC6A1 (GAT1)

[Pathways of the targets]
MAPK signaling pathway (hsa04010)
GABAergic synapse (hsa04727)

[Class]
Neuropsychiatric agent
DG03199  Antiepileptic agent
DG02037  GABA mimetic antiepileptic
DG01574  Calcium channel alpha-2 delta blocker

Name of this drug: Gabapentin (JAN/USP/INN)
KEGG drug D00332
Also called: Neurontin (TN); Gralise (TN)

[Products]
GABAPENTIN (A-S Medication Solutions), GABAPENTIN (A-S Medication Solutions), GABAPENTIN (A-S Medication Solutions), GABAPENTIN (A-S Medication Solutions), GABAPENTIN (A-S Medication Solutions), GABAPENTIN (A-S Medication Solutions), GABAPENTIN (A-S Medication Solutions), GABAPENTIN (A-S Medication Solutions), GABAPENTIN (A-S Medication Solutions), GABAPENTIN (A-S Medication Solutions), GABAPENTIN (A-S Medication Solutions), GABAPENTIN (A-S Medication Solutions), GABAPENTIN (A-S Medication Solutions), GABAPENTIN (A-S Medication Solutions), GABAPENTIN (A-S Medication Solutions), GABAPENTIN (A-S Medication Solutions), GABAPENTIN (A-S Medication Solutions), GABAPENTIN (ACI Healthcare USA), GABAPENTIN (ACI Healthcare USA), GABAPENTIN (ADVANCED RX OF TENNESSEE), GABAPENTIN (ATLANTIC BIOLOGICALS CORP.), GABAPENTIN (Acella Pharmaceuticals), GABAPENTIN (Actavis Pharma), GABAPENTIN (Advagen Pharma), GABAPENTIN (Advagen Pharma), GABAPENTIN (Advanced Rx Pharmacy of Tennessee), GABAPENTIN (Advanced Rx Pharmacy of Tennessee), GABAPENTIN (Advanced Rx Pharmacy of Tennessee), GABAPENTIN (Advanced Rx Pharmacy of Tennessee), GABAPENTIN (Advanced Rx Pharmacy of Tennessee), GABAPENTIN (Advanced Rx Pharmacy of Tennessee), GABAPENTIN (Advanced Rx Pharmacy of Tennessee), GABAPENTIN (Advanced Rx of Tennessee), GABAPENTIN (Advanced Rx of Tennessee), GABAPENTIN (Advanced Rx of Tennessee), GABAPENTIN (Advanced Rx of Tennessee), GABAPENTIN (Advanced Rx of Tennessee), GABAPENTIN (Advanced Rx of Tennessee), GABAPENTIN (Advanced Rx of Tennessee), GABAPENTIN (Advanced Rx of Tennessee), GABAPENTIN (Advanced Rx of Tennessee), GABAPENTIN (Ajenat Pharmaceuticals LLC), GABAPENTIN (American Health Packaging), GABAPENTIN (American Health Packaging), GABAPENTIN (Amneal Pharmaceuticals LLC), GABAPENTIN (Amneal Pharmaceuticals LLC), GABAPENTIN (Amneal Pharmaceuticals of New York LLC), GABAPENTIN (Aphena Pharma Solutions - Tennessee), GABAPENTIN (Aphena Pharma Solutions - Tennessee), GABAPENTIN (Aphena Pharma Solutions - Tennessee), GABAPENTIN (Aphena Pharma Solutions - Tennessee), GABAPENTIN (Aphena Pharma Solutions - Tennessee), GABAPENTIN (Aphena Pharma Solutions - Tennessee), GABAPENTIN (Aphena Pharma Solutions - Tennessee), GABAPENTIN (Aphena Pharma Solutions - Tennessee), GABAPENTIN (Aphena Pharma Solutions - Tennessee), GABAPENTIN (Aphena Pharma Solutions - Tennessee), GABAPENTIN (Aphena Pharma Solutions - Tennessee), GABAPENTIN (Aphena Pharma Solutions - Tennessee), GABAPENTIN (Aphena Pharma Solutions - Tennessee), GABAPENTIN (Aphena Pharma Solutions - Tennessee), GABAPENTIN (Aphena Pharma Solutions - Tennessee), GABAPENTIN (Aphena Pharma Solutions - Tennessee), GABAPENTIN (Aphena Pharma Solutions - Tennessee), GABAPENTIN (Aphena Pharma Solutions - Tennessee), GABAPENTIN (Aphena Pharma Solutions - Tennessee), GABAPENTIN (Aphena Pharma Solutions - Tennessee), GABAPENTIN (Aphena Pharma Solutions - Tennessee), GABAPENTIN (Aphena Pharma Solutions - Tennessee), GABAPENTIN (Aphena Pharma Solutions - Tennessee), GABAPENTIN (Aphena Pharma Solutions - Tennessee), GABAPENTIN (Aphena Pharma Solutions - Tennessee), GABAPENTIN (Aphena Pharma Solutions - Tennessee), GABAPENTIN (Aphena Pharma Solutions - Tennessee), GABAPENTIN (Aphena Pharma Solutions - Tennessee), GABAPENTIN (Ascend Laboratories), GABAPENTIN (Ascend Laboratories), GABAPENTIN (Asclemed USA), GABAPENTIN (Asclemed USA), GABAPENTIN (Asclemed USA), GABAPENTIN (Asclemed USA), GABAPENTIN (Asclemed USA), GABAPENTIN (Asclemed USA), GABAPENTIN (Asclemed USA), GABAPENTIN (Asclemed USA), GABAPENTIN (Asclemed USA), GABAPENTIN (Aurobindo Pharma Limited), GABAPENTIN (Aurobindo Pharma Limited), GABAPENTIN (AvPAK), GABAPENTIN (AvPAK), GABAPENTIN (Bi-Coastal Pharma International LLC), GABAPENTIN (BioComp Pharma), GABAPENTIN (BluePoint Laboratories), GABAPENTIN (Bryant Ranch Prepack), GABAPENTIN (Bryant Ranch Prepack), GABAPENTIN (Bryant Ranch Prepack), GABAPENTIN (Bryant Ranch Prepack), GABAPENTIN (Bryant Ranch Prepack), GABAPENTIN (Bryant Ranch Prepack), GABAPENTIN (Bryant Ranch Prepack), GABAPENTIN (Bryant Ranch Prepack), GABAPENTIN (Bryant Ranch Prepack), GABAPENTIN (Bryant Ranch Prepack), GABAPENTIN (Bryant Ranch Prepack), GABAPENTIN (Bryant Ranch Prepack), GABAPENTIN (Bryant Ranch Prepack), GABAPENTIN (Bryant Ranch Prepack), GABAPENTIN (Bryant Ranch Prepack), GABAPENTIN (Bryant Ranch Prepack), GABAPENTIN (Bryant Ranch Prepack), GABAPENTIN (Bryant Ranch Prepack), GABAPENTIN (Bryant Ranch Prepack), GABAPENTIN (Bryant Ranch Prepack), GABAPENTIN (Bryant Ranch Prepack), GABAPENTIN (Bryant Ranch Prepack), GABAPENTIN (Bryant Ranch Prepack), GABAPENTIN (Bryant Ranch Prepack), GABAPENTIN (Bryant Ranch Prepack), GABAPENTIN (Bryant Ranch Prepack), GABAPENTIN (Bryant Ranch Prepack), GABAPENTIN (Bryant Ranch Prepack), GABAPENTIN (Bryant Ranch Prepack), GABAPENTIN (Bryant Ranch Prepack), GABAPENTIN (Bryant Ranch Prepack), GABAPENTIN (Bryant Ranch Prepack), GABAPENTIN (Bryant Ranch Prepack), GABAPENTIN (Bryant Ranch Prepack), GABAPENTIN (Bryant Ranch Prepack), GABAPENTIN (Bryant Ranch Prepack), GABAPENTIN (Bryant Ranch Prepack), GABAPENTIN (Bryant Ranch Prepack), GABAPENTIN (Bryant Ranch Prepack), GABAPENTIN (Bryant Ranch Prepack), GABAPENTIN (Bryant Ranch Prepack), GABAPENTIN (Bryant Ranch Prepack), GABAPENTIN (Bryant Ranch Prepack), GABAPENTIN (Bryant Ranch Prepack), GABAPENTIN (Bryant Ranch Prepack), GABAPENTIN (Bryant Ranch Prepack), GABAPENTIN (Bryant Ranch Prepack), GABAPENTIN (Bryant Ranch Prepack), GABAPENTIN (Bryant Ranch Prepack), GABAPENTIN (Bryant Ranch Prepack), GABAPENTIN (Bryant Ranch Prepack), GABAPENTIN (Bryant Ranch Prepack), GABAPENTIN (Bryant Ranch Prepack), GABAPENTIN (Bryant Ranch Prepack), GABAPENTIN (Bryant Ranch Prepack), GABAPENTIN (Bryant Ranch Prepack), GABAPENTIN (Bryant Ranch Prepack), GABAPENTIN (Bryant Ranch Prepack), GABAPENTIN (Bryant Ranch Prepack), GABAPENTIN (Bryant Ranch Prepack), GABAPENTIN (Bryant Ranch Prepack), GABAPENTIN (Bryant Ranch Prepack), GABAPENTIN (Bryant Ranch Prepack), GABAPENTIN (Bryant Ranch Prepack), GABAPENTIN (Bryant Ranch Prepack), GABAPENTIN (Bryant Ranch Prepack), GABAPENTIN (Bryant Ranch Prepack), GABAPENTIN (Bryant Ranch Prepack), GABAPENTIN (Bryant Ranch Prepack), GABAPENTIN (Camber Pharmaceuticals), GABAPENTIN (Camber Pharmaceuticals), GABAPENTIN (Camber Pharmaceuticals), GABAPENTIN (Camber Pharmaceuticals), GABAPENTIN (Cardinal Health 107), GABAPENTIN (Cardinal Health 107), GABAPENTIN (Cardinal Health 107), GABAPENTIN (Cardinal Health 107), GABAPENTIN (Cipla USA), GABAPENTIN (Cipla USA), GABAPENTIN (Clinical Solutions Wholesale), GABAPENTIN (Clinical Solutions Wholesale), GABAPENTIN (Clinical Solutions Wholesale), GABAPENTIN (Coupler LLC), GABAPENTIN (Coupler LLC), GABAPENTIN (Coupler LLC), GABAPENTIN (Coupler LLC), GABAPENTIN (Coupler LLC), GABAPENTIN (Coupler LLC), GABAPENTIN (Coupler LLC), GABAPENTIN (Coupler LLC), GABAPENTIN (Coupler LLC), GABAPENTIN (Creekwood Pharmaceuticals LLC), GABAPENTIN (Creekwood Pharmaceuticals LLC), GABAPENTIN (DIRECT RX), GABAPENTIN (DIRECT RX), GABAPENTIN (DIRECT RX), GABAPENTIN (Direct_Rx), GABAPENTIN (Direct_Rx), GABAPENTIN (Direct_Rx), GABAPENTIN (Direct_Rx), GABAPENTIN (Direct_Rx), GABAPENTIN (Direct_Rx), GABAPENTIN (Direct_Rx), GABAPENTIN (Direct_Rx), GABAPENTIN (Direct_Rx), GABAPENTIN (Directrx), GABAPENTIN (Epic Pharma), GABAPENTIN (Epic Pharma), GABAPENTIN (Exelan Pharmaceuticals), GABAPENTIN (Exelan Pharmaceuticals), GABAPENTIN (Exelan Pharmaceuticals), GABAPENTIN (Glenmark Pharmaceuticals), GABAPENTIN (Golden State Medical Supply), GABAPENTIN (Granules India Limited), GABAPENTIN (Granules Pharmaceuticals), GABAPENTIN (Granules Pharmaceuticals), GABAPENTIN (Granules Pharmaceuticals), GABAPENTIN (Heritage Pharmaceuticals Inc. d/b/a Avet Pharmaceuticals), GABAPENTIN (Kesin Pharma Corporation), GABAPENTIN (Laurus Labs Limited), GABAPENTIN (MARKSANS PHARMA LIMITED), GABAPENTIN (Major Pharmaceuticals), GABAPENTIN (Major Pharmaceuticals), GABAPENTIN (McKesson Corporation dba Sky Packaging), GABAPENTIN (Medsource Pharmaceuticals), GABAPENTIN (Medsource Pharmaceuticals), GABAPENTIN (Mullan Pharmaceutical), GABAPENTIN (Mullan Pharmaceutical), GABAPENTIN (Mylan Pharmaceuticals), GABAPENTIN (NorthStar Rx LLC), GABAPENTIN (NorthStar Rx LLC), GABAPENTIN (Northwind Pharmaceuticals), GABAPENTIN (NuCare Pharmaceuticals), GABAPENTIN (NuCare Pharmaceuticals), GABAPENTIN (NuCare Pharmaceuticals), GABAPENTIN (NuCare Pharmaceuticals), GABAPENTIN (NuCare Pharmaceuticals), GABAPENTIN (NuCare Pharmaceuticals), GABAPENTIN (NuCare Pharmaceuticals), GABAPENTIN (NuCare Pharmaceuticals), GABAPENTIN (NuCare Pharmaceuticals), GABAPENTIN (NuCare Pharmaceuticals), GABAPENTIN (NuCare Pharmaceuticals), GABAPENTIN (NuCare Pharmaceuticals), GABAPENTIN (NuCare Pharmaceuticals), GABAPENTIN (NuCare Pharmaceuticals), GABAPENTIN (PAI Holdings), GABAPENTIN (PD-Rx Pharmaceuticals), GABAPENTIN (PD-Rx Pharmaceuticals), GABAPENTIN (PD-Rx Pharmaceuticals), GABAPENTIN (PD-Rx Pharmaceuticals), GABAPENTIN (PD-Rx Pharmaceuticals), GABAPENTIN (PD-Rx Pharmaceuticals), GABAPENTIN (PD-Rx Pharmaceuticals), GABAPENTIN (PD-Rx Pharmaceuticals), GABAPENTIN (Precision Dose), GABAPENTIN (Preferred Pharmaceuticals), GABAPENTIN (Preferred Pharmaceuticals), GABAPENTIN (Preferred Pharmaceuticals), GABAPENTIN (Preferred Pharmaceuticals), GABAPENTIN (Preferred Pharmaceuticals), GABAPENTIN (Preferred Pharmaceuticals), GABAPENTIN (Preferred Pharmaceuticals), GABAPENTIN (Preferred Pharmaceuticals), GABAPENTIN (Preferred Pharmaceuticals), GABAPENTIN (Preferred Pharmaceuticals), GABAPENTIN (Preferred Pharmaceuticals), GABAPENTIN (Preferred Pharmaceuticals), GABAPENTIN (Preferred Pharmaceuticals), GABAPENTIN (Preferred Pharmaceuticals), GABAPENTIN (Preferred Pharmaceuticals), GABAPENTIN (Preferred Pharmaceuticals), GABAPENTIN (Preferred Pharmaceuticals), GABAPENTIN (Preferred Pharmaceuticals), GABAPENTIN (Preferred Pharmaceuticals), GABAPENTIN (Preferred Pharmaceuticals), GABAPENTIN (Preferred Pharmaceuticals), GABAPENTIN (Preferred Pharmaceuticals), GABAPENTIN (Preferred Pharmaceuticals), GABAPENTIN (Preferred Pharmaceuticals), GABAPENTIN (Preferred Pharmaceuticals), GABAPENTIN (Preferred Pharmaceuticals), GABAPENTIN (Proficient Rx LP), GABAPENTIN (Proficient Rx LP), GABAPENTIN (Proficient Rx LP), GABAPENTIN (Proficient Rx LP), GABAPENTIN (Proficient Rx LP), GABAPENTIN (Proficient Rx LP), GABAPENTIN (Proficient Rx LP), GABAPENTIN (Proficient Rx LP), GABAPENTIN (Proficient Rx LP), GABAPENTIN (Proficient Rx LP), GABAPENTIN (Proficient Rx LP), GABAPENTIN (Proficient Rx LP), GABAPENTIN (Proficient Rx LP), GABAPENTIN (Proficient Rx LP), GABAPENTIN (Proficient Rx LP), GABAPENTIN (Proficient Rx LP), GABAPENTIN (Proficient Rx LP), GABAPENTIN (Proficient Rx LP), GABAPENTIN (Proficient Rx LP), GABAPENTIN (Proficient Rx LP), GABAPENTIN (Proficient Rx LP), GABAPENTIN (Proficient Rx LP), GABAPENTIN (Proficient Rx LP), GABAPENTIN (Proficient Rx LP), GABAPENTIN (Proficient Rx LP), GABAPENTIN (Proficient Rx LP), GABAPENTIN (Proficient Rx LP), GABAPENTIN (Proficient Rx LP), GABAPENTIN (Proficient Rx LP), GABAPENTIN (Proficient Rx LP), GABAPENTIN (Proficient Rx LP), GABAPENTIN (Proficient Rx LP), GABAPENTIN (Proficient Rx LP), GABAPENTIN (Proficient Rx LP), GABAPENTIN (Proficient Rx LP), GABAPENTIN (QUALLENT PHARMACEUTICALS HEALTH LLC), GABAPENTIN (Quality Care Products), GABAPENTIN (Quality Care Products), GABAPENTIN (Quality Care Products), GABAPENTIN (Quality Care Products), GABAPENTIN (Quality Care Products), GABAPENTIN (Quality Care Products), GABAPENTIN (REMEDYREPACK), GABAPENTIN (REMEDYREPACK), GABAPENTIN (REMEDYREPACK), GABAPENTIN (REMEDYREPACK), GABAPENTIN (REMEDYREPACK), GABAPENTIN (REMEDYREPACK), GABAPENTIN (REMEDYREPACK), GABAPENTIN (REMEDYREPACK), GABAPENTIN (REMEDYREPACK), GABAPENTIN (REMEDYREPACK), GABAPENTIN (REMEDYREPACK), GABAPENTIN (REMEDYREPACK), GABAPENTIN (REMEDYREPACK), GABAPENTIN (REMEDYREPACK), GABAPENTIN (REMEDYREPACK), GABAPENTIN (REMEDYREPACK), GABAPENTIN (REMEDYREPACK), GABAPENTIN (REMEDYREPACK), GABAPENTIN (REMEDYREPACK), GABAPENTIN (REMEDYREPACK), GABAPENTIN (REMEDYREPACK), GABAPENTIN (Radha Pharmaceuticals), GABAPENTIN (RedPharm Drug), GABAPENTIN (Rising Pharma Holdings), GABAPENTIN (Rising Pharma Holdings), GABAPENTIN (Rising Pharma Holdings), GABAPENTIN (ST. MARY'S MEDICAL PARK PHARMACY), GABAPENTIN (ST. MARY'S MEDICAL PARK PHARMACY), GABAPENTIN (ST. MARY'S MEDICAL PARK PHARMACY), GABAPENTIN (ST. MARY'S MEDICAL PARK PHARMACY), GABAPENTIN (ST. MARY'S MEDICAL PARK PHARMACY), GABAPENTIN (ST. MARY'S MEDICAL PARK PHARMACY), GABAPENTIN (ST. MARY'S MEDICAL PARK PHARMACY), GABAPENTIN (STALLION LABORATORIES PRIVATE LIMITED), GABAPENTIN (ScieGen Pharmaceuticals), GABAPENTIN (ScieGen Pharmaceuticals), GABAPENTIN (ScieGen Pharmaceuticals), GABAPENTIN (St Mary's Medical Park Pharmacy), GABAPENTIN (St. Mary's Medical Park Pharmacy), GABAPENTIN (St. Mary's Medical Park Pharmacy), GABAPENTIN (St. Mary's Medical Park Pharmacy), GABAPENTIN (St. Mary's Medical Park Pharmacy), GABAPENTIN (St. Mary's Medical Park Pharmacy), GABAPENTIN (St. Mary's Medical Park Pharmacy), GABAPENTIN (Strides Pharma Science Limited), GABAPENTIN (Strides Pharma Science Limited), GABAPENTIN (Strides Pharma Science Limited), GABAPENTIN (TAGI Pharma), GABAPENTIN (TIME CAP LABORATORIES), GABAPENTIN (Westminster Pharmaceuticals), GABAPENTIN (Westminster Pharmaceuticals), GABAPENTIN (Westminster Pharmaceuticals), GABAPENTIN (Westminster Pharmaceuticals), GABAPENTIN (XLCare Pharmaceuticals), GABAPENTIN (XLCare Pharmaceuticals), GABAPENTIN (Zhejiang Yongtai Pharmaceutical), GABAPENTIN (Zydus Lifesciences Limited), GABAPENTIN (Zydus Lifesciences Limited), GABAPENTIN (Zydus Pharmaceuticals USA), GABAPENTIN (Zydus Pharmaceuticals USA), GABARONE (INA Pharmaceutics)

[Classification]
Anatomical Therapeutic Chemical (ATC) classification > N NERVOUS SYSTEM > N02 ANALGESICS > N02B OTHER ANALGESICS AND ANTIPYRETICS > N02BF Gabapentinoids > N02BF01 Gabapentin
USP drug classification > Anticonvulsants > Gamma-aminobutyric Acid (GABA) Augmenting Agents > GABA Agents, Other > Gabapentin
USP drug classification > Central Nervous System Agents > Central Nervous System, Other > Gabapentin
Therapeutic category of drugs in Japan > 1  Agents affecting nervous system and sensory organs > 11  Agents affecting central nervous system > 113  Antiepileptics > 1139  Others
Drug groups > Neuropsychiatric agent > DG03199  Antiepileptic agent > DG02037  GABA mimetic antiepileptic > DG01574  Calcium channel alpha-2 delta blocker > DG01245  Gabapentin
Drug classes > Neuropsychiatric agent > DG03199  Antiepileptic agent
Target-based classification of drugs > Ion channels > Voltage-gated ion channels > Calcium channels > CACNA2D
Target-based classification of drugs > Transporters > Solute carrier family > SLC6 > SLC6A1 (GAT1)
New drug approvals in Japan [br08318.html] > Drugs with new active ingredients
Prodrugs [br08324.html]

[Comment]
GABA analog
Same as: C07018
Therapeutic category: 1139
ATC code: N02BF01
Chemical structure group: DG01245
Product (DG01245): D00332<JP/US> D09539<JP/US>

[Cross-references]
CAS: 60142-96-3
PubChem: 7847398
PDB-CCD: GBN[PDBj]
LigandBox: D00332
NIKKAJI: J39.388F
